Possible Homo sapiens genes, matched automatically to the figure's text: RPS6KB1, MAP2, MAP2K1, LCK, PTK2B, MAPK7, MTOR, AKT1S1, SOCS2, NPM1, CCNE1, CDKN3, BMX, CDK2, JUN, BCL2, SYK, MAPK8, RET, PRKACA, SRC, EIF2AK2, PTEN
Possible Mus musculus genes, matched automatically to the figure's text: fc, Rps6kb1, Map2, Map2k1, Lck, Ptk2b, Mapk7, Mtor, Akt1s1, Socs2, Npm1, Ccne1, Cdkn3, Bmx, Cdk2, Prkca, Jun, Irs1, Bcl2, Stat1, Syk, Mapk8, Ret, Prkaca, Src, Chuk, Eif2ak2, Pten

Caption: (A) MoDCs were incubated in the presence/absence of 1 nM t-PA and 100 nM plasminogen. 3 h later cultures were lysed and subject to kinomic microarray analysis yielding a short list of 31 signalling proteins that were differentially regulated upon plasmin-treatment (see for complete dataset). The short list was subjected to Ingenuity Pathway Analysis to yield three canonical signalling pathways (not shown) for plasmin-mediated immunomodulation, which were manually merged and refined to generate a single putative signalling pathway that underlies plasmin-mediated immunomodulation. Red symbols represent upregulated events. Blue symbols represent downregulated events. (B) The kinomic short list of differentially regulated signalling proteins was batch analysed using the Pathway Interaction Database (PID). Shown are the 5 most significantly perturbed pathways of interest (POI), the differentially regulated proteins within each POI and the degree of statistical significance (p-value computed using the default PID hypergeometric distribution test).
Paper: Dendritic Cell-Mediated Phagocytosis but Not Immune Activation Is Enhanced by Plasmin. Rachael J. Borg, et al. PLoS One. 2015;10(7):e0131216. PMC4488505, F5
Pathway figure: Dendritic Cell-Mediated Phagocytosis but Not Immune Activation Is Enhanced by Plasmin
